Relations of Homo sapiens NAA25 in Comparative Toxicogenomics Database, through Pathway Commons
Gene-to-gene relations here were derived automatically, often by joining two papers through a shared chemical. They need not mean that one gene acts on the other.

NAA25 has its state changed by AQP7 [PMID 11972053, 32406909]; AQP9 [PMID 11972053, 19341753, 32406909]; AS3MT [PMID 28537708, 32406909]; CTSL [PMID 23968587, 32406909]; GSTO1 [PMID 16930657, 32406909]; OGA; PNP [PMID 12928150, 19248796, 32406909]; SLCO1B1 [PMID 16479312, 32406909].
NAA25 is affected by 17beta-estradiol [PMID 31614463]; 2,3,7,8-tetrachlorodibenzodioxine [PMID 21632981]; Vincristine [PMID 23649840]; aflatoxin B1 [PMID 30157460]; arsenite(3-) [PMID 32406909]; benzo[a]pyrene diol epoxide I [PMID 19150397]; copper(II) sulfate [PMID 19549813]; cyclosporin A [PMID 20106945, 27989131]; enzyme inhibitor [PMID 23301498]; formaldehyde [PMID 20655997]; ivermectin [PMID 32959892]; kojic acid [PMID 16595896]; nickel atom [PMID 25583101]; paracetamol [PMID 21420995, 33387578]; ribonucleotide; sodium arsenite [PMID 30528433]; trichostatin A [PMID 26272509]; valproic acid [PMID 19101580, 23179753, 27188386, 29154799].
NAA25 is in a complex with G3BP1.